CIZ1: innate immunity interactions
Curated in InnateDB. Organism: Homo sapiens.

BMI1 physically associates with CIZ1 (physical association). coimmunoprecipitation, epithelial cell, prostate gland, PMID 24457600